Organism: Mus musculus (Mouse)

Sub-pathway: L-arginine from L-ornithine and carbamoyl phosphate
Step 2 of 3: Argininosuccinate synthase, gene Ass1, UniProt P16460, EC 6.3.4.5
  L-citrulline + L-aspartate + ATP = 2-(N(omega)-L-arginino)succinate + AMP + diphosphate + H(+) [RHEA:10932]
  Location: Cytoplasm, cytosol
  Function: One of the enzymes of the urea cycle, the metabolic pathway transforming neurotoxic amonia produced by protein catabolism into inocuous urea in the liver of ureotelic animals. Catalyzes the formation of arginosuccinate from aspartate, citrulline and ATP and together with ASL it is responsible for the biosynthesis of arginine in most body tissues.
  Evidence for the pathway: by similarity
Step 3 of 3: Argininosuccinate lyase, gene Asl, UniProt Q91YI0, EC 4.3.2.1
  2-(N(omega)-L-arginino)succinate <=> fumarate + L-arginine [RHEA:24020]
  Regulation: Enzyme activity is regulated by acetylation.
  Function: Catalyzes the reversible cleavage of L-argininosuccinate to fumarate and L-arginine, an intermediate step reaction in the urea cycle mostly providing for hepatic nitrogen detoxification into excretable urea as well as de novo L-arginine synthesis in nonhepatic tissues (By similarity). Essential regulator of intracellular and extracellular L-arginine pools. As part of citrulline-nitric oxide cycle, forms tissue-specific multiprotein complexes with argininosuccinate synthase ASS1, transport protein SLC7A1 and nitric oxide synthase NOS1, NOS2 or NOS3, allowing for cell-autonomous L-arginine synthesis while channeling extracellular L-arginine to nitric oxide synthesis pathway (PubMed:22081021).
  Evidence for the pathway: by similarity

Sub-pathway: N(2)-acetyl-L-ornithine from L-glutamate
Step 1 of 4: N-acetylglutamate synthase, mitochondrial, gene Nags, UniProt Q8R4H7, EC 2.3.1.1
  L-glutamate + acetyl-CoA = N-acetyl-L-glutamate + CoA + H(+) [RHEA:24292] PMID:12049647
  Regulation: Increased by L-arginine.
  Location: Mitochondrion matrix
  Function: Plays a role in the regulation of ureagenesis by producing the essential cofactor N-acetylglutamate (NAG), thus modulating carbamoylphosphate synthase I (CPS1) activity.
  Evidence for the pathway: curator inference (PMID:12049647)

Pathway: L-arginine biosynthesis (amino-acid biosynthesis) in Mus musculus (Mouse).
